Emerging roles of cystathionine Beta-synthase in various forms of cancer
Emerging roles of cystathionine β-synthase in various forms of cancer. Kelly Ascenção, et al. Redox Biol. 2022 Jul;53:102331. PMC9168780, F12

The various roles of H2S in the stimulation of EMT in cancer cells. H2S can stimulate Wnt/β-catenin pathway through: Sp3 transcription factor upregulation that, in turn, upregulate ACLY. ACLY interacts with β-catenin and may block β-catenin ubiquitination leading to its accumulation in the cytoplasm which, in turn, also translocates into the nucleus. In the nucleus, β-catenin binds to LEF and activates Twist1 and Snail1 transcription factors. H2S can stimulate PI3K/Akt pathway, which upregulates HIF1α, or induces Snail1 transcription factors expression through NF-κB. H2S can also stimulate the MEK/ERK pathway, leading to the activation of the transcription factor AP1. H2S can stimulate TGFβ pathway through: Smad2/3 activation, which, in turn, activates the transcription factor Snail1. H2S can stimulate p38MAPK pathway, either by activation of the upstream kinases MKKx which consequently phosphorylate p38MAPK or by the autophosphorylation of p38MAPK. Under hypoxic conditions H2S can induce HIF-1α expression and further up-regulate VEGFA and the transcription factor Twist1. Some of these pathways are interconnected and can be activated at the same time. Possible crosstalks between these pathways are indicated by brown arrows. The bell-shaped effect H2S should be emphasized in the above processes, meaning that these pathways can be upregulated during EMT in cancer cells, however this process can be reverted if additional H2S is added to the cells or if the H2S biosynthesis is inhibited in cancer cells. (For interpretation of the references to color in this figure legend, the reader is referred to the Web version of this article.)

Candidate Homo sapiens genes, from OCR of the figure and alias matching: CDH1, ACLY, CTNNB1, SP3, TWIST1, CBS, SMAD2, SMAD3
